Possible Homo sapiens genes, matched automatically to the figure's text: CHEK2, ATM, ATR, CGAS, IRF3

Caption: (A) Double stranded breaks (DSB) are resolved through either homologous recombination or the non-homologous end joining pathway. In the loss of CHEK2 function scenario, the functionality of the HR pathway is reduced, and the ability to resolve double stranded breaks fully and accurately, is diminished. Subsequently, the DNA damage response pathway attempts to resolve the DSB through the NHEJ pathway, which is less accurate and leads to the accumulation of somatic mutations. (B) The accumulation of somatic mutations produces fragments of DNA that exit the nucleus through vesicles. When DNA is released from these vesicles, cGAS recognizes the presence of cytosolic DNA and activates the downstream effectors of the cGAS-STING pathway. (C) The secondary mechanism of immune cell recruitment including CD8 T cell infiltration because of CHEK2 deficiency maybe through the downstream signaling cascade leading to the production of Type I Interferon and chemotaxis inducing cytokines following cGAS-STING pathway activation
Paper: Beyond DNA damage response: Immunomodulatory attributes of CHEK2 in solid tumors. Helen Qian, et al. Oncotarget. 2025;16(NA). PMC12151402, F1
Pathway figure: Proposed effect of CHEK2 loss of function on cytotoxic T-cell recruitment at different organizational levels
